tasosartan
Homo sapiens, Comparative Toxicogenomics Database, MeSH C086167

Tasosartan results in decreased activity of protein:
- ABCB11, ABCB4 (PMID 28437613)

Effects on cell and tissue processes:
- tasosartan results in decreased regulation of blood pressure, in Cardiovascular System (PMID 9886901)
- tasosartan affects vasoconstriction, in Cardiovascular System (PMID 9886901)
